Type: protein
Organism: Homo sapiens

Curated causal relations that act on it:
1. UVB radiation (stimulus) up-regulates [this protein] (indirect).
  Evidence (PMID 9767234; Homo sapiens): Melanocyte-stimulating hormone (MSH) receptor binding activity and melanocortin-1 receptor (MC1-R) gene expression on normal human melanocytes have been studied as responses to the effects of ultraviolet B (UVB), interleukin-1 (IL-1), endothelin-1 (ET-1) and tumour necrosis factor-alpha (TNF-alpha), which are known as UV sensitive regulators of melanocytic function. MSH receptor (MSH-R) binding activity was upregulated by UVB, IL-1alpha, -1beta and ET-1, but was downregulated by TNF-alpha.Northern blotanalysis showed that MC1-R mRNA expression was induced 24 h after UVB irradiation in a dose-dependent manner, and that 24-h treatment with ET-1 also induced an expression of MC1-R mRNA,whereas TNF-a downregulated the expression. In addition, IL-1a and -1b have a small but real inductiveeffect on MC1-R mRNA expression.
2. Corticotropin (Pro-opiomelanocortin) up-regulates the activity of [this protein] by binding.
  Evidence (PMID 20371771; Homo sapiens, brain): The melanocortin (MC) receptor family consists of five Gs-coupled receptors that control various physiological functions in response to four distinct agonists, adrenocorticotropic hormone (ACTH, also known as corticotrophin) and alpha, beta, and gamma melanocyte-stimulating hormone (MSH), which are derived from the proopiomelanocortin precursor protein, and two inverse agonists, agouti and agouti-related proteins
3. POMC (Pro-opiomelanocortin) up-regulates the activity of [this protein] by binding.
  Evidence (PMID 20371771; Homo sapiens, brain): The melanocortin (MC) receptor family consists of five Gs-coupled receptors that control various physiological functions in response to four distinct agonists, adrenocorticotropic hormone (ACTH, also known as corticotrophin) and alpha, beta, and gamma melanocyte-stimulating hormone (MSH), which are derived from the proopiomelanocortin precursor protein, and two inverse agonists, agouti and agouti-related proteins
  Evidence (PMID 19656324; Homo sapiens, melanocyte): Alpha-melanocyte stimulating hormone (alpha-MSH) binds to melanocortin-1 receptor ([this protein]) on melanocytes to stimulate pigmentation and modulate various cutaneous inflammatory responses.
4. MSH release-inhibiting hormone (small molecule) up-regulates the activity of [this protein] by chemical activation.
  Evidence (PMID 31160049; Homo sapiens, HEK-293A cell; Ligand-GPCR dataset): Here we systematically quantified ligand-induced interactions between 148 GPCRs and all 11 unique G alpha subunit C-termini. For each receptor, we probed chimeric G alpha subunit activation via a transforming growth factor-alpha (TGF alpha) shedding response in HEK293 cells lacking endogenous Gq/11- and G12/13- signaling.   We defined positive coupling if any member of the subfamily scored LogRAi ≥ -1 and negative coupling if all of the members scored LogRAi < -1 (Figure 3A-B). ROC analysis gives AUC = 0.78 (Figure S4A) when considering high-confidence known coupling data and suggested a threshold of LogRAi ≥ -1.0 for defining true couplings.   The score associated to this interaction has a LogRAi ≥ -1.0.
5. ZDHHC13 (Palmitoyltransferase ZDHHC13) up-regulates the activity of [this protein] by palmitoylation.
  Evidence (PMID 28869973; Mus musculus, melanocyte): Collectively these results suggest that ZDHHC13 phosphorylation by ATR following UVB irradiation promotes its interaction with [this protein] to stimulate [this protein] palmitoylation.Activating [this protein] palmitoylation rescues the defect of [this protein] RHC variants
6. EDN1 (Endothelin-1) increases the expression of [this protein] by transcriptional regulation (indirect).
  Evidence (PMID 9767234; Homo sapiens): MSH receptor (MSH-R) binding activity was upregulated by UVB, IL-1alpha, -1beta and ET-1, but was downregulated by TNF-alpha.Northern blotanalysis showed that MC1-R mRNA expression was induced 24 h after UVB irradiation in a dose-dependent manner, and that 24-h treatment with ET-1 also induced an expression of MC1-R mRNA,whereas TNF-a downregulated the expression. In addition, IL-1a and -1b have a small but real inductiveeffect on MC1-R mRNA expression.
7. IL1A (Interleukin-1 alpha) increases the expression of [this protein] by transcriptional regulation (indirect).
  Evidence (PMID 9767234; Homo sapiens, melanocyte): MSH receptor (MSH-R) binding activity was upregulated by UVB, IL-1alpha, -1beta and ET-1, but was downregulated by TNF-alpha.Northern blotanalysis showed that MC1-R mRNA expression was induced 24 h after UVB irradiation in a dose-dependent manner, and that 24-h treatment with ET-1 also induced an expression of MC1-R mRNA,whereas TNF-a downregulated the expression. In addition, IL-1a and -1b have a small but real inductiveeffect on MC1-R mRNA expression.
8. IL1B (Interleukin-1 beta) increases the expression of [this protein] by transcriptional regulation (indirect).
  Evidence (PMID 9767234; Homo sapiens, melanocyte): MSH receptor (MSH-R) binding activity was upregulated by UVB, IL-1alpha, -1beta and ET-1, but was downregulated by TNF-alpha.Northern blotanalysis showed that MC1-R mRNA expression was induced 24 h after UVB irradiation in a dose-dependent manner, and that 24-h treatment with ET-1 also induced an expression of MC1-R mRNA,whereas TNF-a downregulated the expression. In addition, IL-1a and -1b have a small but real inductiveeffect on MC1-R mRNA expression.
9. AGRP (Agouti-related protein) down-regulates the activity of [this protein] by binding.
  Evidence (PMID 20371771; Homo sapiens, brain): The melanocortin (MC) receptor family consists of five Gs-coupled receptors that control various physiological functions in response to four distinct agonists, adrenocorticotropic hormone (ACTH, also known as corticotrophin) and alpha, beta, and gamma melanocyte-stimulating hormone (MSH), which are derived from the proopiomelanocortin precursor protein, and two inverse agonists, agouti and agouti-related proteins
10. ASIP (Agouti-signaling protein) down-regulates the activity of [this protein] by binding.
  Evidence (PMID 14500544; Homo sapiens, melanocyte): The antagonist agouti signal protein (ASP) interacts with the [this protein] and blocks its stimulation by MSH.
  Evidence (PMID 20371771; Homo sapiens, brain): The melanocortin (MC) receptor family consists of five Gs-coupled receptors that control various physiological functions in response to four distinct agonists, adrenocorticotropic hormone (ACTH, also known as corticotrophin) and alpha, beta, and gamma melanocyte-stimulating hormone (MSH), which are derived from the proopiomelanocortin precursor protein, and two inverse agonists, agouti and agouti-related proteins
11. MRAP (Melanocortin-2 receptor accessory protein) down-regulates the activity of [this protein] by binding.
  Evidence (PMID 19329486; Cricetulus griseus, CHO cell): We report that MRAP and MRAP2 can interact with all 5 MCRs. This interaction results in MC2R surface expression and signaling. In contrast, MRAP and MRAP2 can reduce [this protein], MC3R, MC4R, and MC5R responsiveness to [Nle4,D-Phe7]alpha-melanocyte-stimulating hormone (NDP-MSH). MRAP and MRAP2 can reduce the surface expression of MC4R and also the signaling of this receptor. we observed a significant decrease in the cell-surface expression of MC4R and MC5R in the presence of MRAP and MRAP2. It is interesting that MRAP and MRAP2 have opposite effects in the modulation of different MCR family members.
12. MRAP2 (Melanocortin-2 receptor accessory protein 2) down-regulates the activity of [this protein] by binding.
  Evidence (PMID 19329486; Cricetulus griseus, CHO cell): We report that MRAP and MRAP2 can interact with all 5 MCRs. This interaction results in MC2R surface expression and signaling. In contrast, MRAP and MRAP2 can reduce [this protein], MC3R, MC4R, and MC5R responsiveness to [Nle4,D-Phe7]alpha-melanocyte-stimulating hormone (NDP-MSH). MRAP and MRAP2 can reduce the surface expression of MC4R and also the signaling of this receptor. we observed a significant decrease in the cell-surface expression of MC4R and MC5R in the presence of MRAP and MRAP2. It is interesting that MRAP and MRAP2 have opposite effects in the modulation of different MCR family members.
13. GRK6 (G protein-coupled receptor kinase 6) down-regulates the activity of [this protein] by phosphorylation.
  Evidence (PMID 15650023; Homo sapiens): Overexpression of GRK6 Inhibits Agonist-Induced cAMP Production in HBL Human Melanoma Cells, without Affecting [this protein] Gene Expression
14. TNF (Tumor necrosis factor) down-regulates the activity of [this protein] by transcriptional regulation (indirect).
  Evidence (PMID 9767234; Homo sapiens, melanocyte): MSH receptor (MSH-R) binding activity was upregulated by UVB, IL-1alpha, -1beta and ET-1, but was downregulated by TNF-alpha.Northern blotanalysis showed that MC1-R mRNA expression was induced 24 h after UVB irradiation in a dose-dependent manner, and that 24-h treatment with ET-1 also induced an expression of MC1-R mRNA,whereas TNF-a downregulated the expression. In addition, IL-1a and -1b have a small but real inductiveeffect on MC1-R mRNA expression.

Regulated entity: MC1R
Identifier: Q01726
Protein name: Melanocyte-stimulating hormone receptor